TCA cycle I (prokaryotic) (TCA)

Organism: Pseudomonas aeruginosa PAO1
Source: PAMDB

Proteins:
isocitrate dehydrogenase (idh, PA2624); Isocitrate dehydrogenase [NADP] (icd, PA2623); Succinate dehydrogenase cytochrome b556 subunit (sdhC, PA1581); Aconitate hydratase 2 (acnB, PA1787); dihydrolipoamide dehydrogenase 3 LPD-3 (lpd3, PA4829); Succinyl-CoA ligase [ADP-forming] subunit beta (sucC, PA1588); Succinate dehydrogenase hydrophobic membrane anchor subunit (sdhD, PA1582); Dihydrolipoyllysine-residue succinyltransferase component of 2-oxoglutarate dehydrogenase complex (sucB, PA1586); Succinyl-CoA ligase [ADP-forming] subunit alpha (sucD, PA1589); Malate:quinone oxidoreductase (mqo, PA3452); Succinate dehydrogenase flavoprotein subunit (sdhA, PA1583); 2-oxoglutarate dehydrogenase E1 component (sucA, PA1585); Aconitate hydratase 1 (acnA, PA1562); Citrate synthase (gltA, PA1580); Succinate dehydrogenase iron-sulfur subunit (sdhB, PA1584); malate:quinone oxidoreductase malate dehydrogenase (mqoB, PA4640); 2-methylcitrate synthase (prpC, PA0795); fumarate hydratase fumarase (fumC1, PA4470); Fumarate hydratase class II (fumC, PA0854); probable aconitate hydratase probable aconitase (PA0794); probable L-malate dehydrogenase; NADPH-dependent delta1-piperideine-2-carboxylate/delta1-pyrroline-2-carboxylate reductase (dpkA, PA1252); probable fumarase probable fumarate hydratase (PA4333)

Metabolites:
Hydrogen ion; ADP; ATP; Water; NADH; NADPH; NAD+; NADP+; phosphate; coenzyme A; Carbon dioxide; acetyl-CoA; oxaloacetate; fumarate; (S)-malate; succinate; succinyl-CoA; cis-aconitate; alpha-Ketoglutarate; citrate; D-threo-isocitrate; ubiquinone(50); ubiquinol(50)